# Phosphatidylinositol 3-kinase complex class IA, p110beta/p85beta
Organism: Homo sapiens
Complex Portal accession: CPX-5976
Assembly: Heterodimer

Uses 1-phosphatidyl-1D-myo-inositol 4,5-bisphosphate/PI(4,5)P2 (CHEBI:18348) as a substrate to generate the product 1-phosphatidyl-1D-myo-inositol 3,4,5-trisphosphate/PI(3,4,5)P3 (CHEBI:16618) which initiates major signaling pathways downstream. Performs a central role in cellular signaling, mediating responses to growth factors and extracellular stimuli. This variant is found to be ubiquitously expressed in human cells.

Properties: PI3Ks are divided into 3 classes based on sequence homology between catalytic subunits and substrate specificity. The class I PI3Ks are further subdivided into two subclasses based on their regulatory subunits, with class IA consisting of three catalytic subunits (p110alpha (PIK3CA), beta(PIK3CB), and delta(PIK3CD)) which associate as obligate heterodimers with one of five different regulatory subunits (p85alpha (PIK3R1), p55alpha(PIK3R1), p50alpha(PIK3R1), p85beta(PIK3R2), and p55gamma(PIK3R3)) collectively referred to as p85, while the class IB consists of a single catalytic subunit, p110gamma (PIK3CG), that can associate with either of two regulatory subunits, p87 (PIK3R6) and p101(PIK3R5). The regulatory subunit maintains the catalytic subunit in an inactive state. Once RTKs are activated, the regulatory subunit binds phosphorylated sites on these receptors via its SH2 domain, leading to activation of the catalytic subunit.

Gene Ontology: phosphatidylinositol 3-kinase complex, class IA (GO:0005943); 1-phosphatidylinositol-4-phosphate 3-kinase activity (GO:0035005)

Components:
PIK3R2 (Phosphatidylinositol 3-kinase regulatory subunit beta, UniProt O00459), 1 copy
PIK3CB (Phosphatidylinositol 4,5-bisphosphate 3-kinase catalytic subunit beta isoform, UniProt P42338), 1 copy

EC: 2.7.1.153
Rhea reactions: RHEA:21292
ChEMBL targets: CHEMBL3885615
hu.MAP: huMAP3_05061.1
Evidence: physical interaction evidence used in manual assertion (ECO:0000353); intact:EBI-6256906
References: PMID 26140278, PMID 20379207, PMID 24587488